EC 3.4.21.92: endopeptidase Clp (part 1 of 2)

Reaction catalysed:
- Hydrolysis of proteins to small peptides in the presence of ATP and magnesium. alpha-casein is the usual test substrate. In the absence of ATP, only oligopeptides shorter than five residues are hydrolyzed (such as succinyl-Leu-Tyr-|-NHMec, and Leu-Tyr-Leu-|-Tyr-Trp, in which cleavage of the -Tyr-|-Leu- and -Tyr-|-Trp bonds also occurs)
Other names: caseinolytic protease; endopeptidase Ti; protease Ti
Comments:
- Belongs to peptidase family S14.
Class: Hydrolases (EC 3.-.-.-) > Acting on peptide bonds (peptidases) (EC 3.4.-.-) > Serine endopeptidases (EC 3.4.21.-)

Swiss-Prot proteins (757 in 653 organisms):
- Acetivibrio thermocellus (strain ATCC 27405 / DSM 1237 / JCM 9322 / NBRC 103400 / NCIMB 10682 / NRRL B-4536 / VPI 7372) (Clostridium thermocellum): clpP (A3DJ10)
- Acidobacterium capsulatum (strain ATCC 51196 / DSM 11244 / BCRC 80197 / JCM 7670 / NBRC 15755 / NCIMB 13165 / 161): clpP (C1F6W4)
- Acidovorax ebreus (strain TPSY) (Diaphorobacter sp. (strain TPSY)): clpP (B9MG14)
- Acidovorax sp. (strain JS42): clpP (A1W5B6)
- Acinetobacter baylyi (strain ATCC 33305 / BD413 / ADP1): clpP (Q6FEP8)
- Acorus calamus (Sweet flag): clpP (Q3V509)
- Acorus gramineus (Dwarf sweet flag): clpP (Q5QA83)
- Actinobacillus pleuropneumoniae serotype 3 (strain JL03): clpP (B0BQL3)
- Actinobacillus pleuropneumoniae serotype 5b (strain L20): clpP (A3N1T0)
- Actinobacillus pleuropneumoniae serotype 7 (strain AP76): clpP (B3H252)
- Actinobacillus succinogenes (strain ATCC 55618 / DSM 22257 / CCUG 43843 / 130Z): clpP (A6VME1)
- Adiantum capillus-veneris (Maidenhair fern): clpP (Q85FJ8)
- Aeromonas salmonicida (strain A449): clpP (A4SM42)
- Aethionema cordifolium (Lebanon stonecress): clpP (A4QJE0)
- Aethionema grandiflorum (Persian stone-cress): clpP (A4QJM4)
- Afipia carboxidovorans (strain ATCC 49405 / DSM 1227 / KCTC 32145 / OM5) (Oligotropha carboxidovorans): clpP (B6JGU7)
- Agathobacter rectalis (strain ATCC 33656 / DSM 3377 / JCM 17463 / KCTC 5835 / VPI 0990) (Eubacterium rectale): clpP (C4ZGF4)
- Agrobacterium fabrum (strain C58 / ATCC 33970) (Agrobacterium tumefaciens (strain C58)): clpP1 (Q8UEX6), clpP2 (Q8UFY6), clpP3 (Q8UD57)
- Agrostis stolonifera (Creeping bentgrass): clpP (A1EA33)
- Albidiferax ferrireducens (strain ATCC BAA-621 / DSM 15236 / T118) (Rhodoferax ferrireducens): clpP (Q21Y67)
- Alcanivorax borkumensis (strain ATCC 700651 / DSM 11573 / NCIMB 13689 / SK2): clpP (Q0VQ90)
- Aliarcobacter butzleri (strain RM4018) (Arcobacter butzleri): clpP (A8EVH5)
- Aliivibrio fischeri (strain ATCC 700601 / ES114) (Vibrio fischeri): clpP (Q5E6Q5)
- Aliivibrio fischeri (strain MJ11) (Vibrio fischeri): clpP (B5FBZ8)
- Aliivibrio salmonicida (strain LFI1238) (Vibrio salmonicida (strain LFI1238)): clpP (B6EHK3)
- Alkalilimnicola ehrlichii (strain ATCC BAA-1101 / DSM 17681 / MLHE-1): clpP (Q0A6A7)
- Alkaliphilus metalliredigens (strain QYMF): clpP (A6TM61)
- Alkaliphilus oremlandii (strain OhILAs) (Clostridium oremlandii (strain OhILAs)): clpP (A8MIS8)
- Amborella trichopoda: clpP (Q70XY2)
- Anaeromyxobacter dehalogenans (strain 2CP-C): clpP (Q2IEW1)
- Anaeromyxobacter dehalogenans (strain ATCC BAA-258 / DSM 21875 / 2CP-1): clpP (B8J5G7)
- Anaeromyxobacter sp. (strain Fw109-5): clpP (A7HFV9)
- Anaeromyxobacter sp. (strain K): clpP (B4UAX9)
- Anaplasma marginale (strain Florida): clpP (B9KHZ4)
- Anaplasma marginale (strain St. Maries): clpP (Q5PBD0)
- Anaplasma phagocytophilum (strain HZ): clpP (Q2GJB4)
- Angiopteris evecta (Mule's foot fern) (Polypodium evectum): clpP (A2T358)
- Anoxybacillus flavithermus (strain DSM 21510 / WK1): clpP (B7GL34)
- Anthoceros angustus (Hornwort) (Anthoceros formosae): clpP (Q85BZ1)
- Aquifex aeolicus (strain VF5): clpP (O67357)
- Arabidopsis thaliana (Mouse-ear cress): clpP1 (P56772), CLPP2 (Q9FN42), CLPP3 (Q9SXJ6), CLPP4 (Q94B60), CLPP5 (Q9S834), CLPP6 (Q9SAA2)
- Arabis hirsuta (Hairy rock-cress) (Turritis hirsuta): clpP (A4QK43)
- Aromatoleum aromaticum (strain DSM 19018 / LMG 30748 / EbN1) (Azoarcus sp. (strain EbN1)): clpP (Q5P161)
- Atropa belladonna (Belladonna) (Deadly nightshade): clpP (Q8S8W2)
- Azoarcus olearius: clpP (A1K783)
- Azorhizobium caulinodans (strain ATCC 43989 / DSM 5975 / JCM 20966 / LMG 6465 / NBRC 14845 / NCIMB 13405 / ORS 571): clpP (A8HYF2)
- Azospirillum brasilense: clpP (Q9X6W8)
- Bacillus anthracis: clpP1 (Q81PL4), clpP2 (Q81X63)
- Bacillus cereus (strain ATCC 10987 / NRS 248): clpP1 (Q736T1), clpP2 (Q72XW9)
- Bacillus cereus (strain ATCC 14579 / DSM 31 / CCUG 7414 / JCM 2152 / NBRC 15305 / NCIMB 9373 / NCTC 2599 / NRRL B-3711): clpP1 (Q81CH1), clpP2 (Q815J6)
- Bacillus cereus (strain ZK / E33L): clpP1 (Q63AG0), clpP2 (Q631K2)
- Bacillus licheniformis (strain ATCC 14580 / DSM 13 / JCM 2505 / CCUG 7422 / NBRC 12200 / NCIMB 9375 / NCTC 10341 / NRRL NRS-1264 / Gibson 46): clpP1 (Q65EI5), clpP2 (Q65E10)
- Bacillus pumilus (strain SAFR-032): clpP (A8FHN9)
- Bacillus subtilis (strain 168): clpP (P80244)
- Bacillus thuringiensis subsp. konkukian (strain 97-27): clpP1 (Q6HHU9), clpP2 (Q6HBD8)
- Bacillus velezensis (strain DSM 23117 / BGSC 10A6 / LMG 26770 / FZB42) (Bacillus amyloliquefaciens subsp. plantarum): clpP (A7Z939)
- Bacteroides fragilis (strain ATCC 25285 / DSM 2151 / CCUG 4856 / JCM 11019 / LMG 10263 / NCTC 9343 / Onslow / VPI 2553 / EN-2): clpP (Q5L8L6)
- Bacteroides fragilis (strain YCH46): clpP (Q64NW2)
- Bacteroides thetaiotaomicron (strain ATCC 29148 / DSM 2079 / JCM 5827 / CCUG 10774 / NCTC 10582 / VPI-5482 / E50): clpP (Q8A129)
- Barbarea verna (Land cress) (Erysimum vernum): clpP (A4QKD0)
- Bartonella bacilliformis (strain ATCC 35685 / KC583 / Herrer 020/F12,63): clpP (A1USA7)
- Bartonella henselae (strain ATCC 49882 / DSM 28221 / CCUG 30454 / Houston 1) (Rochalimaea henselae): clpP (Q6G3Z3)
- Bartonella quintana (strain Toulouse) (Rochalimaea quintana): clpP (Q6G178)
- Bartonella tribocorum (strain DSM 28219 / CCUG 45778 / CIP 105476 / IBS 506): clpP (A9ISA4)
- Baumannia cicadellinicola subsp. Homalodisca coagulata: clpP (Q1LTJ9)
- Bdellovibrio bacteriovorus (strain ATCC 15356 / DSM 50701 / NCIMB 9529 / HD100): clpP (Q6MH11)
- Bifidobacterium longum (strain NCC 2705): clpP1 (Q8G5R0), clpP2 (Q8G5Q9)
- Bigelowiella natans (Pedinomonas minutissima) (Chlorarachnion sp. (strain CCMP621)): clpP (Q06J25)
- Blochmanniella floridana: clpP (Q7VRH1)
- Blochmanniella pennsylvanica (strain BPEN): clpP (Q493F8)
- Bordetella avium (strain 197N): clpP (Q2L256)
- Bordetella bronchiseptica (strain ATCC BAA-588 / NCTC 13252 / RB50) (Alcaligenes bronchisepticus): clpP (Q7WK83)
- Bordetella parapertussis (strain 12822 / ATCC BAA-587 / NCTC 13253): clpP (Q7W8X2)
- Bordetella pertussis (strain Tohama I / ATCC BAA-589 / NCTC 13251): clpP (Q7VXI7)
- Bordetella petrii (strain ATCC BAA-461 / DSM 12804 / CCUG 43448 / CIP 107267 / Se-1111R): clpP (A9IR54)
- Borrelia garinii subsp. bavariensis (strain ATCC BAA-2496 / DSM 23469 / PBi) (Borreliella bavariensis): clpP (Q660R2)
- Borreliella afzelii (strain PKo) (Borrelia afzelii): clpP (Q0SMP6)
- Borreliella burgdorferi (strain ATCC 35210 / DSM 4680 / CIP 102532 / B31) (Borrelia burgdorferi): clpP1 (O51556), clpP2 (O51698)
- Bos taurus (Bovine): CLPP (Q2KHU4)
- Brachyspira hyodysenteriae (strain ATCC 49526 / WA1): clpP (C0QW91)
- Bradyrhizobium diazoefficiens (strain JCM 10833 / BCRC 13528 / IAM 13628 / NBRC 14792 / USDA 110): clpP1 (Q89WR7), clpP2 (Q89KG1)
- Bradyrhizobium sp. (strain BTAi1 / ATCC BAA-1182): clpP (A5EKA8)
- Brucella abortus (strain 2308): clpP (Q2YPX1)
- Brucella abortus (strain S19): clpP (B2S5W1)
- Brucella abortus biovar 1 (strain 9-941): clpP (Q9L7X6)
- Brucella canis (strain ATCC 23365 / NCTC 10854 / RM-666): clpP (A9M5C2)
- Brucella melitensis biotype 1 (strain ATCC 23456 / CCUG 17765 / NCTC 10094 / 16M): clpP (Q8YHC8)
- Brucella melitensis biotype 2 (strain ATCC 23457): clpP (C0RJ81)
- Brucella suis (strain ATCC 23445 / NCTC 10510): clpP (B0CGR1)
- Brucella suis biovar 1 (strain 1330): clpP (Q8G0I4)
- Buchnera aphidicola subsp. Acyrthosiphon pisum (strain APS) (Acyrthosiphon pisum symbiotic bacterium): clpP (P57547)
- Buchnera aphidicola subsp. Baizongia pistaciae (strain Bp): clpP (Q89AA1)
- Buchnera aphidicola subsp. Schizaphis graminum (strain Sg): clpP (Q8K990)
- Burkholderia ambifaria (strain ATCC BAA-244 / DSM 16087 / CCUG 44356 / LMG 19182 / AMMD) (Burkholderia cepacia (strain AMMD)): clpP (Q0BEF6)
- Burkholderia cenocepacia (strain HI2424): clpP (A0K847)
- Burkholderia lata (strain ATCC 17760 / DSM 23089 / LMG 22485 / NCIMB 9086 / R18194 / 383): clpP (Q39FE8)
- Burkholderia mallei (strain ATCC 23344): clpP (Q62JK7)
- Burkholderia mallei (strain NCTC 10229): clpP (A2SBG3)
- Burkholderia mallei (strain NCTC 10247): clpP (A3MKJ8)
- Burkholderia mallei (strain SAVP1): clpP (A1V4X1)
- Burkholderia orbicola (strain AU 1054): clpP (Q1BH85)
- Burkholderia pseudomallei (strain 1106a): clpP (A3NWA6)
- Burkholderia pseudomallei (strain 1710b): clpP (Q3JRC9)
- Burkholderia pseudomallei (strain 668): clpP (A3NAI5)
- Burkholderia pseudomallei (strain K96243): clpP (Q63V41)
- Burkholderia thailandensis (strain ATCC 700388 / DSM 13276 / CCUG 48851 / CIP 106301 / E264): clpP (Q2SWQ6)
- Burkholderia vietnamiensis (strain G4 / LMG 22486) (Burkholderia cepacia (strain R1808)): clpP (A4JF05)
- Buxus microphylla (Littleleaf boxwood) (Japanese boxwood): clpP (A6MM61)
- Caenorhabditis briggsae: clpp-1 (A8WPG6)
- Caenorhabditis elegans: clpp-1 (Q27539)
- Caldanaerobacter subterraneus subsp. tengcongensis (strain DSM 15242 / JCM 11007 / NBRC 100824 / MB4) (Thermoanaerobacter tengcongensis): clpP (Q8RC25)
- Caldicellulosiruptor saccharolyticus (strain ATCC 43494 / DSM 8903 / Tp8T 6331): clpP (A4XHW0)
- Calycanthus floridus var. glaucus (Eastern sweetshrub) (Calycanthus fertilis var. ferax): clpP (Q7YJV2)
- Campylobacter hominis (strain ATCC BAA-381 / DSM 21671 / CCUG 45161 / LMG 19568 / NCTC 13146 / CH001A): clpP (A7HZE8)
- Campylobacter jejuni (strain RM1221): clpP (Q5HWX6)
- Campylobacter jejuni subsp. doylei (strain ATCC BAA-1458 / RM4099 / 269.97): clpP (A7H1R0)
- Campylobacter jejuni subsp. jejuni serotype O:2 (strain ATCC 700819 / NCTC 11168): clpP (P54413)
- Campylobacter jejuni subsp. jejuni serotype O:23/36 (strain 81-176): clpP (A1VXS0)
- Campylobacter jejuni subsp. jejuni serotype O:6 (strain 81116 / NCTC 11828): clpP (A8FJZ3)
- Campylobacter lari (strain RM2100 / D67 / ATCC BAA-1060): clpP (B9KDZ6)
- Capsella bursa-pastoris (Shepherd's purse) (Thlaspi bursa-pastoris): clpP (A4QKL7)
- Carboxydothermus hydrogenoformans (strain ATCC BAA-161 / DSM 6008 / Z-2901): clpP (Q3AF96)
- Carsonella ruddii (strain PV): clpP (Q05FR8)
- Caulobacter sp. (strain K31): clpP (B0SZQ2)
- Caulobacter vibrioides (strain ATCC 19089 / CIP 103742 / CB 15) (Caulobacter crescentus): clpP (P0CAU1)
- Caulobacter vibrioides (strain NA1000 / CB15N) (Caulobacter crescentus): clpP (B8GX16)
- Cereibacter sphaeroides (strain ATCC 17023 / DSM 158 / JCM 6121 / CCUG 31486 / LMG 2827 / NBRC 12203 / NCIMB 8253 / ATH 2.4.1.) (Rhodobacter sphaeroides): clpP (Q3J1G6)
- Cereibacter sphaeroides (strain ATCC 17025 / ATH 2.4.3) (Rhodobacter sphaeroides): clpP (A4WSH8)
- Cereibacter sphaeroides (strain ATCC 17029 / ATH 2.4.9) (Rhodobacter sphaeroides): clpP (A3PKS1)
- Cereibacter sphaeroides (strain KD131 / KCTC 12085) (Rhodobacter sphaeroides): clpP (B9KJU9)
- Chaetosphaeridium globosum (Charophycean green alga) (Herposteiron globosum): clpP (Q8M9Y9)
- Chara vulgaris (Common stonewort): clpP (Q1ACH6)
- Chelativorans sp. (strain BNC1): clpP1 (Q11J60), clpP2 (Q11I48)
- Chlamydia abortus (strain DSM 27085 / S26/3) (Chlamydophila abortus): clpP1 (Q5L6P3), clpP2 (Q5L4W7)
- Chlamydia caviae (strain ATCC VR-813 / DSM 19441 / 03DC25 / GPIC) (Chlamydophila caviae): clpP1 (Q824C7), clpP2 (Q821M0)
- Chlamydia felis (strain Fe/C-56) (Chlamydophila felis): clpP1 (Q256C2), clpP2 (Q253I5)
- Chlamydia muridarum (strain MoPn / Nigg): clpP1 (Q9PJW1), clpP2 (Q9PLM0)
- Chlamydia pneumoniae (Chlamydophila pneumoniae): clpP1 (Q9Z832), clpP2 (Q9Z759)
- Chlamydia trachomatis serovar A (strain ATCC VR-571B / DSM 19440 / HAR-13): clpP1 (Q3KLR9), clpP2 (Q3KKY8)
- Chlamydia trachomatis serovar D (strain ATCC VR-885 / DSM 19411 / UW-3/Cx): clpP1 (P38002), clpP2 (O84712)
- Chlamydia trachomatis serovar L2 (strain ATCC VR-902B / DSM 19102 / 434/Bu): clpP1 (B0B803)
- Chlamydomonas moewusii (Chlamydomonas eugametos): clpP (P42379)
- Chlamydomonas reinhardtii (Chlamydomonas smithii): clpP (P42380)
- Chloranthus spicatus (Chulantree) (Nigrina spicata): clpP (A6MME7)
- Chlorella vulgaris (Green alga): clpP (P56317)
- Chlorobaculum tepidum (strain ATCC 49652 / DSM 12025 / NBRC 103806 / TLS) (Chlorobium tepidum): clpP (Q8KC73)
- Chlorobium chlorochromatii (strain CaD3): clpP (Q3ATL3)
- Chlorobium luteolum (strain DSM 273 / BCRC 81028 / 2530) (Pelodictyon luteolum): clpP (Q3B5V8)
- Chlorobium phaeobacteroides (strain DSM 266 / SMG 266 / 2430): clpP (A1BI15)
- Chlorobium phaeovibrioides (strain DSM 265 / 1930) (Prosthecochloris vibrioformis (strain DSM 265)): clpP (A4SDA4)
- Chlorokybus atmophyticus (Soil alga): clpP (Q19VC3)
- Chromobacterium violaceum (strain ATCC 12472 / DSM 30191 / JCM 1249 / CCUG 213 / NBRC 12614 / NCIMB 9131 / NCTC 9757 / MK): clpP (Q7NUY9)
- Chromohalobacter israelensis (strain ATCC BAA-138 / DSM 3043 / CIP 106854 / NCIMB 13768 / 1H11) (Chromohalobacter salexigens): clpP (Q1QVW1)
- Citrifermentans bemidjiense (strain ATCC BAA-1014 / DSM 16622 / JCM 12645 / Bem) (Geobacter bemidjiensis): clpP (B5EI27)
- Citrus sinensis (Sweet orange) (Citrus aurantium var. sinensis): clpP (Q09MF2)
- Clostridium acetobutylicum (strain ATCC 824 / DSM 792 / JCM 1419 / IAM 19013 / LMG 5710 / NBRC 13948 / NRRL B-527 / VKM B-1787 / 2291 / W): clpP (P58276)
- Clostridium botulinum (strain ATCC 19397 / Type A): clpP (A7FYI2)
- Clostridium botulinum (strain Alaska E43 / Type E3): clpP (B2UX13)
- Clostridium botulinum (strain Eklund 17B / Type B): clpP (B2TPB9)
- Clostridium botulinum (strain Hall / ATCC 3502 / NCTC 13319 / Type A): clpP (A5I6W1)
- Clostridium botulinum (strain Kyoto / Type A2): clpP (C1FLA6)
- Clostridium botulinum (strain Langeland / NCTC 10281 / Type F): clpP (A7GIH2)
- Clostridium botulinum (strain Loch Maree / Type A3): clpP (B1L1D7)
- Clostridium botulinum (strain Okra / Type B1): clpP (B1IND7)
- Clostridium kluyveri (strain ATCC 8527 / DSM 555 / NBRC 12016 / NCIMB 10680 / K1): clpP (A5N2K8)
- Clostridium kluyveri (strain NBRC 12016): clpP (B9E685)
- Clostridium novyi (strain NT): clpP (A0Q2L1)
- Clostridium perfringens (strain 13 / Type A): clpP (Q8XKK1)
- Clostridium perfringens (strain ATCC 13124 / DSM 756 / JCM 1290 / NCIMB 6125 / NCTC 8237 / Type A): clpP (Q0TQK2)
- Clostridium perfringens (strain SM101 / Type A): clpP (Q0ST53)
- Clostridium tetani (strain Massachusetts / E88): clpP (Q891J7)
- Coffea arabica (Arabian coffee): clpP (A0A360)
- Colwellia psychrerythraea (strain 34H / ATCC BAA-681) (Vibrio psychroerythus): clpP (Q47XL8)
- Corynebacterium diphtheriae (strain ATCC 700971 / NCTC 13129 / Biotype gravis): clpP1 (Q6NFU5), clpP2 (Q6NFU4)
- Corynebacterium efficiens (strain DSM 44549 / YS-314 / AJ 12310 / JCM 11189 / NBRC 100395): clpP1 (Q8FN37), clpP2 (Q8FN36)
- Corynebacterium glutamicum (strain ATCC 13032 / DSM 20300 / JCM 1318 / BCRC 11384 / CCUG 27702 / LMG 3730 / NBRC 12168 / NCIMB 10025 / NRRL B-2784 / 534): clpP1 (Q8NN02), clpP2 (Q8NN01)
- Corynebacterium jeikeium (strain K411): clpP1 (Q4JWV4), clpP2 (Q4JWV3)
- Coxiella burnetii (strain CbuG_Q212) (Coxiella burnetii (strain Q212)): clpP (B6J0W0)
- Coxiella burnetii (strain CbuK_Q154) (Coxiella burnetii (strain Q154)): clpP (B6J8W4)
- Coxiella burnetii (strain Dugway 5J108-111): clpP (A9KDS6)
- Coxiella burnetii (strain RSA 331 / Henzerling II): clpP (A9NDG0)
- Coxiella burnetii (strain RSA 493 / Nine Mile phase I): clpP (Q83DJ2)
- Crucihimalaya wallichii (Rock-cress) (Arabidopsis campestris): clpP (A4QKV6)
- Cucumis sativus (Cucumber): clpP (Q2QD64)
- Cupriavidus metallidurans (strain ATCC 43123 / DSM 2839 / NBRC 102507 / CH34) (Ralstonia metallidurans): clpP (Q1LM62)
- Cupriavidus necator (strain ATCC 17699 / DSM 428 / KCTC 22496 / NCIMB 10442 / H16 / Stanier 337) (Ralstonia eutropha): clpP (Q0KBK4)
- Cupriavidus pinatubonensis (strain JMP 134 / LMG 1197) (Cupriavidus necator (strain JMP 134)): clpP (Q472D3)
- Cupriavidus taiwanensis (strain DSM 17343 / BCRC 17206 / CCUG 44338 / CIP 107171 / LMG 19424 / R1) (Ralstonia taiwanensis (strain LMG 19424)): clpP (B3R4W1)
- Cuscuta gronovii (Common dodder) (Epithymum gronovii): clpP (A7M922)
- Cuscuta reflexa (Southern Asian dodder): clpP (A7M988)
- Cutibacterium acnes (strain DSM 16379 / KPA171202) (Propionibacterium acnes): clpP1 (Q6A7F0), clpP2 (Q6A7E9)
- Cyanophora paradoxa: clpP-A (Q36863)
- Cycas taitungensis (Prince sago) (Cycas taiwaniana): clpP (A6H5K6)
- Daucus carota (Wild carrot): clpP (Q0G9T7)
- Dechloromonas aromatica (strain RCB): clpP (Q47FB6)
- Dehalococcoides mccartyi (strain ATCC BAA-2100 / JCM 16839 / KCTC 5957 / BAV1): clpP (A5FRE5)
- Dehalococcoides mccartyi (strain ATCC BAA-2266 / KCTC 15142 / 195) (Dehalococcoides ethenogenes (strain 195)): clpP (Q3Z8J8)
- Dehalococcoides mccartyi (strain CBDB1): clpP (Q3ZX82)
- Deinococcus geothermalis (strain DSM 11300 / CIP 105573 / AG-3a): clpP (Q1IWD9)
- Deinococcus radiodurans (strain ATCC 13939 / DSM 20539 / JCM 16871 / CCUG 27074 / LMG 4051 / NBRC 15346 / NCIMB 9279 / VKM B-1422 / R1): clpP (Q9RSZ7)
- Desulfatibacillum aliphaticivorans: clpP (B8FA62)
- Desulfitobacterium hafniense (strain Y51): clpP1 (Q250C6), clpP2 (Q24S49)
- Desulforamulus reducens (strain ATCC BAA-1160 / DSM 100696 / MI-1) (Desulfotomaculum reducens): clpP (A4J7L9)
- Desulforapulum autotrophicum (strain ATCC 43914 / DSM 3382 / VKM B-1955 / HRM2) (Desulfobacterium autotrophicum): clpP (C0QGT0)
- Desulfosudis oleivorans (strain DSM 6200 / JCM 39069 / Hxd3) (Desulfococcus oleovorans): clpP (A8ZXB7)
- Desulfotalea psychrophila (strain LSv54 / DSM 12343): clpP (Q6AK59)
- Desulfovibrio desulfuricans (strain ATCC 27774 / DSM 6949 / MB): clpP (B8IYM2)
- Dichelobacter nodosus (strain VCS1703A): clpP (A5EWF5)
- Dinoroseobacter shibae (strain DSM 16493 / NCIMB 14021 / DFL 12): clpP (A8LJA8)
- Dioscorea elephantipes (Elephant's foot yam) (Testudinaria elephantipes): clpP (A6MMN2)
- Draba nemorosa (Woodland whitlowgrass): clpP (A4QL44)
- Drimys granadensis: clpP (Q06GX2)
- Ectopseudomonas mendocina (strain ymp) (Pseudomonas mendocina): clpP (A4XTZ5)
- Edwardsiella ictaluri (strain 93-146): clpP (C5BCJ6)
- Ehrlichia canis (strain Jake): clpP (Q3YSQ3)
- Ehrlichia chaffeensis (strain ATCC CRL-10679 / Arkansas): clpP (Q2GFT8)
- Ehrlichia ruminantium (strain Gardel): clpP (Q5FFG7)
- Ehrlichia ruminantium (strain Welgevonden): clpP (Q5HBX5)
- Ehrlichia sennetsu (strain ATCC VR-367 / Miyayama) (Neorickettsia sennetsu): clpP (Q2GD19)
- Elusimicrobium minutum (strain Pei191): clpP (B2KCS5)
- Enterococcus faecalis (strain ATCC 700802 / V583): clpP (Q837R0)
- Epifagus virginiana (Beechdrops) (Orobanche virginiana): clpP (P30063)
- Escherichia coli (strain ATCC 8739 / DSM 1576 / NBRC 3972 / NCIMB 8545 / WDCM 00012 / Crooks): clpP (B1J011)
- Escherichia coli (strain K12): clpP (P0A6G7)
- Escherichia coli (strain UTI89 / UPEC): clpP (Q1RF98)
- Escherichia coli O139:H28 (strain E24377A / ETEC): clpP (A7ZIJ5)
- Escherichia coli O157:H7: clpP (P0A6G9)
- Escherichia coli O1:K1 / APEC: clpP (A1A8A6)
- Escherichia coli O6:H1 (strain CFT073 / ATCC 700928 / UPEC): clpP (P0A6G8)
- Escherichia coli O6:K15:H31 (strain 536 / UPEC): clpP (Q0TKK4)
- Escherichia coli O9:H4 (strain HS): clpP (A7ZX95)
- Eucalyptus globulus subsp. globulus (Tasmanian blue gum): clpP (Q49KX3)
- Francisella philomiragia subsp. philomiragia (strain ATCC 25017 / CCUG 19701 / FSC 153 / O#319-036): clpP (B0TZA5)
- Francisella tularensis subsp. holarctica (strain FTNF002-00 / FTA): clpP (A7NBR6)
- Francisella tularensis subsp. holarctica (strain LVS): clpP (Q2A3U1)
- Francisella tularensis subsp. holarctica (strain OSU18): clpP (Q0BM92)
- Francisella tularensis subsp. mediasiatica (strain FSC147): clpP (B2SG18)
- Francisella tularensis subsp. novicida (strain ATCC 15482 / CCUG 33449 / U112): clpP (A0Q6S9)
- Francisella tularensis subsp. tularensis (strain FSC 198): clpP (Q14IJ9)
- Francisella tularensis subsp. tularensis (strain SCHU S4 / Schu 4): clpP (Q5NH47)
- Francisella tularensis subsp. tularensis (strain WY96-3418): clpP (A4IYB6)
- Frankia casuarinae (strain DSM 45818 / CECT 9043 / HFP020203 / CcI3): clpP1 (Q2JDQ9), clpP2 (Q2JDQ8), clpP3 (Q2J9A9), clpP4 (Q2J9A8)
- Fusobacterium nucleatum subsp. nucleatum (strain ATCC 25586 / DSM 15643 / BCRC 10681 / CIP 101130 / JCM 8532 / KCTC 2640 / LMG 13131 / VPI 4355): clpP (Q8RHJ8)
- Geobacillus kaustophilus (strain HTA426): clpP (Q5KVD9)
- Geobacillus sp. (strain WCH70): clpP (C5D7M9)
- Geobacillus thermodenitrificans (strain NG80-2): clpP (A4ISQ2)
- Geobacter metallireducens (strain ATCC 53774 / DSM 7210 / GS-15): clpP (Q39UH2)
- Geobacter sp. (strain M21): clpP (C6E2T0)
- Geobacter sulfurreducens (strain ATCC 51573 / DSM 12127 / PCA): clpP (Q74C82)
- Geotalea daltonii (strain DSM 22248 / JCM 15807 / FRC-32) (Geobacter daltonii): clpP (B9M0Y1)
- Geotalea uraniireducens (strain Rf4) (Geobacter uraniireducens): clpP (A5GFA0)
- Glaesserella parasuis serovar 5 (strain SH0165) (Haemophilus parasuis): clpP (B8F822)
- Gloeobacter violaceus (strain ATCC 29082 / PCC 7421): clpP1 (Q7NEW2), clpP2 (Q7NEW1)
- Gluconobacter oxydans (strain 621H) (Gluconobacter suboxydans): clpP1 (Q5FUR3), clpP2 (Q5FQT4)
- Glycine max (Soybean) (Glycine hispida): clpP (Q2PMR0)
- Gossypium barbadense (Sea Island cotton) (Hibiscus barbadensis): clpP (A0ZZ60)
- Gossypium hirsutum (Upland cotton) (Gossypium mexicanum): clpP (Q2L926)
- Haemophilus ducreyi (strain 35000HP / ATCC 700724): clpP (Q7VP78)
- Haemophilus influenzae (strain 86-028NP): clpP (Q4QMK5)
- Haemophilus influenzae (strain ATCC 51907 / DSM 11121 / KW20 / Rd): clpP (P43867)
- Haemophilus influenzae (strain PittEE): clpP (A5UE11)
- Haemophilus influenzae (strain PittGG): clpP (A5UHJ6)
- Hahella chejuensis (strain KCTC 2396): clpP (Q2SK36)
- Halalkalibacterium halodurans (strain ATCC BAA-125 / DSM 18197 / FERM 7344 / JCM 9153 / C-125) (Bacillus halodurans): clpP1 (Q9K709), clpP2 (Q9K888)
- Halorhodospira halophila (strain DSM 244 / SL1) (Ectothiorhodospira halophila (strain DSM 244 / SL1)): clpP (A1WUM7)
- Halothermothrix orenii (strain H 168 / OCM 544 / DSM 9562): clpP (B8CY74)
- Hamiltonella defensa subsp. Acyrthosiphon pisum (strain 5AT): clpP (C4K4P2)
- Helianthus annuus (Common sunflower): clpP (Q1KXT4)
- Helicobacter acinonychis (strain Sheeba): clpP (Q17XD3)
- Helicobacter hepaticus (strain ATCC 51449 / 3B1): clpP (Q7VIN7)
- Helicobacter pylori (strain ATCC 700392 / 26695) (Campylobacter pylori): clpP (P56156)
- Helicobacter pylori (strain DSM 105292 / G27): clpP (B5Z7F6)
- Helicobacter pylori (strain HPAG1): clpP (Q1CT76)
- Helicobacter pylori (strain J99 / ATCC 700824) (Campylobacter pylori J99): clpP (Q9ZL50)
- Helicobacter pylori (strain Shi470): clpP (B2UT37)
- Histophilus somni (strain 2336) (Haemophilus somnus): clpP (B0UW20)
- Homo sapiens (Human): CLPP (Q16740)
- Hordeum vulgare (Barley): clpP (P48883)
- Huperzia lucidula (Shining clubmoss) (Lycopodium lucidulum): clpP (Q5SD28)
- Hydrogenovibrio crunogenus (strain DSM 25203 / XCL-2) (Thiomicrospira crunogena): clpP (Q31GF1)
- Idiomarina loihiensis (strain ATCC BAA-735 / DSM 15497 / L2-TR): clpP (Q5QXN8)
- Illicium oligandrum (Star anise): clpP (A6MMW9)
- Jannaschia sp. (strain CCS1): clpP (Q28NI7)
- Janthinobacterium sp. (strain Marseille) (Minibacterium massiliensis): clpP (A6SY74)
- Koribacter versatilis (strain Ellin345): clpP (Q1IRD8)
- Lachnospira eligens (strain ATCC 27750 / DSM 3376 / VPI C15-48 / C15-B4) (Eubacterium eligens): clpP (C4Z1T6)
- Lacticaseibacillus casei (strain BL23) (Lactobacillus casei): clpP (B3WCR2)
- Lacticaseibacillus paracasei (strain ATCC 334 / BCRC 17002 / CCUG 31169 / CIP 107868 / KCTC 3260 / NRRL B-441) (Lactobacillus paracasei): clpP (Q03AL0)
- Lactiplantibacillus plantarum (strain ATCC BAA-793 / NCIMB 8826 / WCFS1) (Lactobacillus plantarum): clpP (Q88YH9)
- Lactobacillus acidophilus (strain ATCC 700396 / NCK56 / N2 / NCFM): clpP (Q5FL55)
- Lactobacillus delbrueckii subsp. bulgaricus (strain ATCC 11842 / DSM 20081 / BCRC 10696 / JCM 1002 / NBRC 13953 / NCIMB 11778 / NCTC 12712 / WDCM 00102 / Lb 14): clpP (Q1GB31)
- Lactobacillus delbrueckii subsp. bulgaricus (strain ATCC BAA-365 / Lb-18): clpP (Q04BH7)
- Lactobacillus gasseri (strain ATCC 33323 / DSM 20243 / BCRC 14619 / CIP 102991 / JCM 1131 / KCTC 3163 / NCIMB 11718 / NCTC 13722 / AM63): clpP (Q042E8)
- Lactobacillus helveticus (strain DPC 4571): clpP (A8YUD9)
- Lactobacillus johnsonii (strain CNCM I-12250 / La1 / NCC 533): clpP (Q74K84)
- Lactococcus lactis subsp. cremoris (strain MG1363): clpP (Q9ZAB0)
- Lactococcus lactis subsp. cremoris (strain SK11): clpP (Q030V9)
- Lactococcus lactis subsp. lactis (strain IL1403) (Streptococcus lactis): clpP (Q9CHQ3)
- Lactuca sativa (Garden lettuce): clpP (Q332V2)
- Laribacter hongkongensis (strain HLHK9): clpP (C1D539)
- Latilactobacillus sakei subsp. sakei (strain 23K) (Lactobacillus sakei subsp. sakei): clpP (Q38Y96)
- Lawsonia intracellularis (strain PHE/MN1-00): clpP (Q1MQ79)
- Legionella pneumophila (strain Corby): clpP (A5ID17)
- Legionella pneumophila (strain Lens): clpP (Q5WVJ0)
- Legionella pneumophila (strain Paris): clpP (Q5X451)
- Legionella pneumophila subsp. pneumophila (strain Philadelphia 1 / ATCC 33152 / DSM 7513): clpP (Q5ZUD9)
- Leifsonia xyli subsp. xyli (strain CTCB07): clpP1 (Q6AFZ8), clpP2 (Q6AFZ7)
- Lepidium virginicum (Virginia pepperweed): clpP (A4QLD1)
- Leptospira interrogans serogroup Icterohaemorrhagiae serovar Lai (strain 56601): clpP (Q8F352)
- Leptospira interrogans serogroup Icterohaemorrhagiae serovar copenhageni (strain Fiocruz L1-130): clpP1 (Q72SG6), clpP2 (Q72R01)
- Leptothrix cholodnii (strain ATCC 51168 / LMG 8142 / SP-6) (Leptothrix discophora (strain SP-6)): clpP (B1Y6H3)
- Leuconostoc citreum (strain KM20): clpP (B1MXG9)
- Levilactobacillus brevis (strain ATCC 367 / BCRC 12310 / CIP 105137 / JCM 1170 / LMG 11437 / NCIMB 947 / NCTC 947) (Lactobacillus brevis): clpP (Q03SM3)
- Ligilactobacillus salivarius (strain UCC118) (Lactobacillus salivarius): clpP (Q1WTA8)
- Limosilactobacillus fermentum (strain NBRC 3956 / LMG 18251) (Lactobacillus fermentum): clpP (B2GAL4)
